Reaction: CPLX0-8048 (MNXM507175) = EG12694-MONOMER (MNXM511695) + (2R,3R)-tartrate (MNXM737997)
Not balanced or not checked.
Compounds:
- CPLX0-8048 (MNXM507175; seedM:cpd29166)
- EG12694-MONOMER (MNXM511695; seedM:cpd29241)
- (2R,3R)-tartrate (MNXM737997; chebi:30924), C4H4O6, charge -2, SMILES O=C([O-])[C@H](O)[C@@H](O)C(=O)[O-]

The same reaction in each source database:
- ModelSEED: Tartrate + EG12694-MONOMER = CPLX0-8048

Names: RXN0-6362.c

Source identifiers: ModelSEED rxn28738
MetaNetX MNXR178476
